CMTR2 (Homo sapiens): relations recorded in HumanCyc
Pathway Commons derived these pairs by rule from the database's reactions. Any PMIDs belong to those reactions, and may not test the pair.

CMTR2 catalyses a step that follows the step catalysed by MAT1A [PMID 9175157, 21310715]; MAT2A [PMID 9175157, 21310715]; MAT2B [PMID 9175157, 21310715].
CMTR2 catalyses a step that precedes the step catalysed by AHCY [PMID 18769049, 21310715]; AHCYL1 [PMID 21310715]; AHCYL2 [PMID 21310715].